D-gluconate degradation in Bacillus subtilis (strain 168)

Class: Carbohydrate acid metabolism

Member: Gluconokinase, gene gntK (BSU40060), UniProt P12011, EC 2.7.1.12
  D-gluconate + ATP = 6-phospho-D-gluconate + ADP + H(+) [RHEA:19433]
  Regulation: Catabolite repression by gluconate.
Member: Gluconate permease, gene gntP (BSU40070), UniProt P12012
  Location: Cell membrane; Multi-pass membrane protein
